YMR114C (SGD:S000004720)
GO-CAM causal activity model. Organism: Saccharomyces cerevisiae S288C.

Annotated activities:
- YMR114C has no recorded molecular function [GO_REF:0000015]
- YMR114C has no recorded biological process [GO_REF:0000015]
Other statements:
- YMR114C (located in cytoplasm) [PMID 14562095]
- YMR114C (located in nucleus) [PMID 14562095]